slc6a9 (ZFIN:ZDB-GENE-050105-3)
GO-CAM causal activity model. Organism: Danio rerio.

Annotated activities:
- slc6a9 has glycine transmembrane transporter activity [PMID 16014722]
- slc6a9 acts causally upstream of or within inhibitory postsynaptic potential [PMID 18715895]
- slc6a9 acts causally upstream of or within regulation of synaptic transmission, glycinergic [PMID 18715895]
- slc6a9 acts causally upstream of or within locomotory behavior [PMID 16014722]
- slc6a9 acts causally upstream of or within glycine transport [PMID 16014722]